Organism: Cytophaga hutchinsonii (strain ATCC 33406 / DSM 1761 / CIP 103989 / NBRC 15051 / NCIMB 9469 / D465)

Sub-pathway: D-glyceraldehyde 3-phosphate and beta-D-fructose 6-phosphate from D-ribose 5-phosphate and D-xylulose 5-phosphate (non-oxidative stage)
Step 2 of 3: Transaldolase, gene tal (CHU_2529), UniProt Q11S31, EC 2.2.1.2
  D-sedoheptulose 7-phosphate + D-glyceraldehyde 3-phosphate = D-erythrose 4-phosphate + beta-D-fructose 6-phosphate [RHEA:17053]
  Location: Cytoplasm
  Evidence for the pathway: by sequence model

Pathway: pentose phosphate pathway (carbohydrate degradation) in Cytophaga hutchinsonii (strain ATCC 33406 / DSM 1761 / CIP 103989 / NBRC 15051 / NCIMB 9469 / D465).
